Organism: Homo sapiens

Regulation collected from pathway and interaction resources:
Binding partners, no direction known: PEX19 [BioGRID, HINT, IntAct; PMID 11590176, 14709540, 21102411, 33961781]

Intercellular roles and location: intracellular, transmembrane

Target: PXMP2
Identifier: Q9NR77
Protein name: Peroxisomal membrane protein 2